bisabolene derivatives biosynthetic gene cluster (FunBGCs FBGC00537)

Organism: Antrodia cinnamomea S27
Core enzymes: TC (UbiA)

Genes, in cluster order
- tps1B (Antrod__000049; Antrod_:cds.g49.t1): cytochrome P450 monooxygenase Tps1B
- tps1C (Antrod__000050; Antrod_:cds.g50.t1): alpha/beta hydrolase Tps1C
- tps1D (Antrod__000051; Antrod_:cds.g51.t1): methyltransferase Tps1D
- tps1E (Antrod__000052; Antrod_:cds.g52.t1): alpha/beta hydrolase Tps1E
- tps1F (Antrod__000053; Antrod_:cds.g53.t1): hypothetical protein Tps1F
- tps1G (Antrod__000054; Antrod_:cds.g54.t1): cytochrome P450 monooxygenase Tps1G
- tps1H (Antrod__000055; Antrod_:cds.g55.t1): cytochrome P450 monooxygenase Tps1H
- tps1A: UbiA-like terpene synthase Tps1A
- tps1I (Antrod__000057; Antrod_:cds.g57.t1): hypothetical protein Tps1I
- tps1J (Antrod__000058; Antrod_:cds.g58.t1): dehydrogenase Tps1J
- tps1K (Antrod__000058; Antrod_:cds.g58.t1): alpha/beta hydrolase Tps1K
- tps1L (Antrod__000059; Antrod_:cds.g59.t1): aldo-keto reductase Tps1L

References: PMID 36633275, doi:10.1098/rstb.2022.0033